Study findings
Connective tissue growth factor promotes retinal pigment epithelium mesenchymal transition via the PI3K/AKT signaling pathway. Yafen Wang, et al. Mol Med Rep. 2021 May;23(5):389. PMC8008218, F6

Schematic representation of the study findings. TGF-β1 regulates CTGF expression and the PI3K/AKT pathway, thus promoting EMT and the ECM synthesis in PVR. CTGF, connective tissue growth factor; EMT, epithelial-mesenchymal transition; ECM, extracellular matrix; PVR, proliferative vitreoretinopathy; α-SMA, α-smooth muscle actin.

Automatic matches of the figure's words to Homo sapiens gene names (unchecked): CDH1, CDH2, PVR
